MNXR156932: Exchange reaction for Methyl-hydroxy-gliclazide in hepatic vein

Reaction: N-[[(hexahydrocyclopenta[c]pyrrol-2(1H)-yl)amino]carbonyl]-4-(hydroxymethyl)-Benzenesulfonamide [side 1] = N-[[(hexahydrocyclopenta[c]pyrrol-2(1H)-yl)amino]carbonyl]-4-(hydroxymethyl)-Benzenesulfonamide [side 2]
Mass and charge balanced. Transport between compartments.

The same reaction in each source database:
- BiGG EX_mhglz_e (Exchange reaction for Methyl-hydroxy-gliclazide in hepatic vein): Methyl-hydroxy-gliclazide [model boundary] = Methyl-hydroxy-gliclazide [extracellular]
- BiGG MHGLZitr: Methyl-hydroxy-gliclazide [cytosol] = Methyl-hydroxy-gliclazide [endoplasmic reticulum]
- BiGG MHGLZtev (Excretion of Methyl-hydroxy-gliclazide into hepatic vein): Methyl-hydroxy-gliclazide [extracellular] = Methyl-hydroxy-gliclazide [cytosol]
- VMH MHGLZitr: Methyl-hydroxy-gliclazide [endoplasmic reticulum] => Methyl-hydroxy-gliclazide [cytosol]
- VMH MHGLZtev: Methyl-hydroxy-gliclazide [cytosol] => Methyl-hydroxy-gliclazide [extracellular]
